Organism: Homo sapiens
EC: 6.3.5.1

Reactions catalysed:
Nicotinic acid adenine dinucleotide + Adenosine triphosphate + Water + L-Glutamine => NAD + Adenosine monophosphate + Pyrophosphate + L-Glutamic acid

Enzyme or complex: Glutamine-dependent NAD(+) synthetase (NADSYN1, UniProt Q6IA69)